Life cycle of hepatitis B virus.Entry: HBV is tethered to HSPG, and this facilitates entry via its receptor NTCP
New Direct-Acting Antiviral Agents and Immunomodulators for Hepatitis B Virus Infection. Marion G. Peters, et al. Gastroenterol Hepatol (N Y). 2017 Jun;13(6):348-356. PMC5495044, F1

Life cycle of hepatitis B virus.Entry: HBV is tethered to HSPG, and this facilitates entry via its receptor NTCP. HBV is endocytosed into the cell and released into the cytoplasm of the hepatocyte.Nuclear transport: After uncoating of the HBV virion in the cytoplasm, the partially double-stranded DNA is transported to the nucleus, where its genomic rcDNA is repaired by host enzymes to form cccDNA, the template for HBV replication.Transcription: cccDNA generates pgRNA that produces the core protein and viral polymerase, precore mRNA that produces HBeAg, and the subgenomic RNAs that produce HBsAg and HBx proteins.Encapsidation: The HBV core protein (core) is critical for formation of replication complexes containing the pgRNA and polymerase, forming an immature nucleocapsid. After RT of the pgRNA, a mature nucleocapsid containing DNA is formed. Core is also required for intracellular trafficking, and encapsidated HBV genomes are imported back into the nucleus via the intracellular conversion pathway, partly replenishing the pool of cccDNA minichromosomes.Assembly and secretion: Mature nucleocapsids are enveloped with HBsAg (pre-S1, pre-S2, and S) proteins through the ESCRT machinery in the Golgi, resulting in the secretion of mature virions and releasing excess HBsAg as filamentous subviral particles. The HBsAg subviral 22-nm particles are produced in great excess and secreted via the ER-Golgi apparatus. HBeAg is a soluble and secreted product of precore mRNA.
